RHEA:74563: aldosterone hemiacetal + UDP-alpha-D-glucuronate = aldosterone hemiacetal 18-beta-glucuronide + UDP + H(+)

Left side:
- aldosterone hemiacetal: CHEBI:30834; formula C21H28O5, charge 0; SMILES C[C@]12CCC(=O)C=C1CC[C@@H]1[C@@H]2[C@@H]2C[C@]3(C(O)O2)[C@@H](C(=O)CO)CC[C@@H]13
- UDP-alpha-D-glucuronate [UDP-α-D-glucuronate(3−)]: CHEBI:58052; formula C15H19N2O18P2, charge -3; SMILES O=C([O-])[C@H]1O[C@H](OP(=O)([O-])OP(=O)([O-])OC[C@H]2O[C@@H](n3ccc(=O)[nH]c3=O)[C@H](O)[C@@H]2O)[C@H](O)[C@@H](O)[C@@H]1O
Right side:
- aldosterone hemiacetal 18-beta-glucuronide [aldosterone hemiacetal 18-β-glucuronide(1−)]: CHEBI:193596; formula C27H35O11, charge -1; SMILES C[C@]12CCC(=O)C=C1CC[C@@H]1[C@@H]2[C@@H]2C[C@]3(C(O[C@@H]4O[C@H](C(=O)[O-])[C@@H](O)[C@H](O)[C@H]4O)O2)[C@@H](C(=O)CO)CC[C@@H]13
- UDP [UDP(3−)]: CHEBI:58223; formula C9H11N2O12P2, charge -3; SMILES O=c1ccn([C@@H]2O[C@H](COP(=O)([O-])OP(=O)([O-])[O-])[C@@H](O)[C@H]2O)c(=O)[nH]1
- H(+) [hydron]: CHEBI:15378; formula H, charge 1; SMILES [H+]
Reaction SMILES (left to right): [H][C@@]12CC[C@]([H])(C(=O)CO)[C@@]13C[C@H](OC3O)[C@@]1([H])[C@@]2([H])CCC2=CC(=O)CC[C@@]21C.O=C1C=CN([C@@H]2O[C@H](COP(=O)([O-])OP(=O)([O-])O[C@H]3O[C@H](C(=O)[O-])[C@@H](O)[C@H](O)[C@H]3O)[C@@H](O)[C@H]2O)C(=O)N1>>[H][C@@]12CCC3=CC(=O)CC[C@]3(C)[C@@]1([H])[C@@H]1C[C@]3(C(O[C@@H]4O[C@H](C(=O)[O-])[C@@H](O)[C@H](O)[C@H]4O)O1)[C@@H](C(=O)CO)CC[C@@]23[H].O=C1C=CN([C@@H]2O[C@H](COP(=O)([O-])OP(=O)([O-])[O-])[C@@H](O)[C@H]2O)C(=O)N1.[H+]
Status: approved, chemically balanced.
Gene Ontology function: GO:0015020 glucuronosyltransferase activity
Specific form of: alcohol glucuronate acceptor + UDP-alpha-D-glucuronate = a beta-D-glucuronoside + UDP + H(+) (RHEA:63692)

Literature: PMID:19740398
